# ZEB1 (zinc finger E-box binding homeobox 1)

Organism: Homo sapiens
Source: OmniPath curated transcription factor targets

Targets, with the resources that list them (305):
- ACP1: ENCODE-proximal
- AFAP1L2: ENCODE-distal
- AFTPH (aftiphilin): ENCODE-distal
- ALG12: ENCODE-proximal
- ALS2CL: ENCODE-distal
- AMZ1: DoRothEA, ENCODE-distal, HOCOMOCO, ReMap
- ANKRD30BL: ENCODE-proximal
- ANKS1A: ENCODE-proximal
- ANO1 (anoctamin 1): ENCODE-distal
- ANXA8: ENCODE-distal
- ANXA8L1: ENCODE-distal
- APBB1IP: ENCODE-distal
- AR: ARACNe-GTEx, CollecTRI, DoRothEA, DoRothEA-A, ExTRI, HTRI, HTRIdb, NTNU.Curated, TRRUST; PMID 19921427, 22391641
- ARFIP2: ENCODE-proximal
- ASTL: ENCODE-proximal
- ATMIN: ENCODE-proximal
- BAIAP2L1: ENCODE-proximal
- BCL6: CollecTRI, DoRothEA, ExTRI, NTNU.Curated, TRRUST; PMID 20175752
- C12orf57: ENCODE-proximal
- C16orf54: ENCODE-distal
- C19orf33: ENCODE-distal
- C1orf116: ENCODE-distal
- C1orf159: ENCODE-proximal
- C2orf15: ENCODE-proximal
- CACNG4: ENCODE-distal
- CALML3: ENCODE-distal
- CALML5: ENCODE-distal
- CAPN9: ENCODE-distal
- CAPS (calcyphosine): ENCODE-distal
- CASP14: ENCODE-distal
- CCDC186: ENCODE-proximal
- CCNK (cyclin K): ENCODE-distal
- CD22 (CD22 molecule): ENCODE-distal
- CD37: ENCODE-distal
- CD44: ENCODE-distal
- CD7: ENCODE-distal
- CD70: ENCODE-distal
- CD79A: ENCODE-distal
- CD79B (CD79b molecule): ENCODE-distal
- CDC42BPG: ENCODE-proximal
- CDH1 (cadherin 1): CollecTRI, DoRothEA, ExTRI, GEREDB, HOCOMOCO, NTNU.Curated, ReMap, SIGNOR, TRRUST; PMID 10949939, 12161443, 12508111, 12714599, 15311212, 15674322, 16424029, 16804902 and 24 more
- CDK10: ENCODE-proximal
- CEACAM21: ENCODE-distal
- CEACAM5: ENCODE-distal
- CEACAM6: ENCODE-distal
- CELF2: ENCODE-distal
- CENPM: ENCODE-distal
- CEP104: ENCODE-proximal
- CHD6: ENCODE-distal
- CHLSN: ENCODE-proximal
- CIAO3: ENCODE-proximal
- CLEC17A: ENCODE-distal
- CLLU1: ENCODE-distal
- CMKLR1: ENCODE-distal
- CNFN: ENCODE-distal
- COL4A3: CollecTRI, DoRothEA, JASPAR, TRRUST; PMID 22199242
- CORO1A: ENCODE-distal
- CSF2: ENCODE-distal
- CXADR: CollecTRI, DoRothEA, TRRUST; PMID 10487759
- CXXC1 (CXXC finger protein 1): ENCODE-proximal
- CYB561: ENCODE-distal
- CYB561A3: ENCODE-distal
- CYB5A: ENCODE-proximal
- CYP1B1: DoRothEA, ENCODE-distal, ReMap
- DARS1: ENCODE-distal
- DEAF1: DoRothEA, ENCODE-proximal, ReMap
- DEGS2: ENCODE-distal
- DENND1C: ENCODE-distal
- DFFB: ENCODE-proximal
- DHCR7: ENCODE-proximal
- DLK2: ENCODE-distal
- DMKN: ENCODE-distal
- DMXL1: ENCODE-proximal
- DRC4 (dynein regulatory complex subunit 4): ENCODE-proximal
- DYNC1H1: DoRothEA, ENCODE-distal, ReMap
- EBI3: ENCODE-distal
- EHF: ENCODE-distal
- EPCAM (epithelial cell adhesion molecule): CollecTRI, DoRothEA, ExTRI, NTNU.Curated, SIGNOR, TRRUST; PMID 23667256, 24216980
- ERBB3: ENCODE-distal
- ERCC1: DoRothEA, ENCODE-distal, ReMap
- ETFB: ENCODE-distal
- ETV7: ENCODE-proximal
- EVL: ENCODE-distal
- EXD3: ENCODE-proximal
- F11R (F11 receptor): ENCODE-proximal
- FAHD2B: ENCODE-distal
- FAM25C: ENCODE-distal
- FAM25G: ENCODE-distal
- FANCA: ENCODE-distal
- FBP1: CollecTRI, SIGNOR; PMID 30616754
- FBXO24: ENCODE-proximal
- FCER2: ENCODE-distal
- FHOD1: ENCODE-proximal
- FUCA1: ENCODE-proximal
- FUT3 (fucosyltransferase 3 (Lewis blood group)): ENCODE-distal
- FXYD3: CollecTRI, ENCODE-distal, ExTRI, NTNU.Curated; PMID 21372379
- GABRP: ENCODE-distal
- GAS8-AS1 (GAS8 antisense RNA 1): ENCODE-proximal
- GJB3: ENCODE-distal
- GJB4: ENCODE-distal
- GJB5: ENCODE-distal
- GNA15: ENCODE-distal
- GPR132: ENCODE-distal
- GPR18: ENCODE-distal
- GPR183: ENCODE-distal
- GPR55: ENCODE-distal
- GRHL2: CollecTRI, DoRothEA, ExTRI, JASPAR, NTNU.Curated, SIGNOR, TRRUST; PMID 23814079, 23943797
- GRK1: ENCODE-proximal
- GSC (goosecoid homeobox): ENCODE-distal
- GSDMA: ENCODE-distal
- GSE1: DoRothEA, ENCODE-proximal, HOCOMOCO, ReMap
- GSK3A: ENCODE-proximal
- HCAR2: ENCODE-distal
- HCST: ENCODE-distal
- HDDC3: ENCODE-proximal
- HIC1: ENCODE-proximal
- HLA-DMA: ENCODE-distal
- HLA-DMB: ENCODE-distal
- HLA-DPA1: ENCODE-distal
- HLA-DPB1: ENCODE-distal
- HLA-DQA1: ENCODE-distal
- HLA-DQA2: ENCODE-distal
- HLA-DQB1 (major histocompatibility complex, class II, DQ beta 1): ENCODE-distal
- HLA-DRA: ENCODE-distal
- HLA-DRB1 (major histocompatibility complex, class II, DR beta 1): ENCODE-distal
- HOXC5: ENCODE-distal
- HOXC6: ENCODE-distal
- HSH2D: ENCODE-distal
- HSP90AA1: ENCODE-proximal
- HVCN1: DoRothEA, ENCODE-distal, ReMap
- ICAM3: ENCODE-distal
- IFI27 (interferon alpha inducible protein 27): ENCODE-distal
- IFI6: ENCODE-proximal
- IFIH1: ENCODE-proximal
- IGFL1: ENCODE-distal
- IGFL3: ENCODE-distal
- IGFLR1: ENCODE-distal
- IL12RB1: ENCODE-distal
- IL1A: ENCODE-distal
- IL1B (interleukin 1 beta): ENCODE-distal
- IL36G: ENCODE-distal
- IL4I1: ENCODE-distal
- IQCE (IQ motif containing E): ENCODE-distal
- IRF2: ENCODE-distal
- IRF7: ENCODE-proximal
- ITGAL: ENCODE-distal
- ITGAX: ENCODE-distal
- ITGB4: CollecTRI, DoRothEA, DoRothEA-A, HTRI, HTRIdb, TRRUST; PMID 20729552
- ITGB7: ENCODE-distal
- KAT8: ENCODE-proximal
- KDF1: ENCODE-proximal
- KLC3: ENCODE-distal
- KLK10: ENCODE-distal
- KLK11: ENCODE-distal
- KLK5: ENCODE-distal
- KLK6: ENCODE-distal
- KLK7: ENCODE-distal
- KLK8: ENCODE-distal
- KLK9: ENCODE-distal
- KRT13: ENCODE-distal
- KRT14 (keratin 14): ENCODE-distal
- KRT15: ENCODE-distal
- KRT16: ENCODE-distal
- KRT18 (keratin 18): ENCODE-distal
- KRT19: ENCODE-distal
- KRT31: ENCODE-distal
- KRT4: ENCODE-distal
- KRTDAP: ENCODE-distal
- LAMA3: ENCODE-distal
- LAMC2: CollecTRI, DoRothEA, DoRothEA-A, ENCODE-distal, HTRI, HTRIdb, TRRUST; PMID 20729552
- LCN2: ENCODE-distal
- LEMD3 (LEM domain containing 3): ENCODE-proximal
- LGALS7B: ENCODE-distal
- LLGL2: ARACNe-GTEx, CollecTRI, DoRothEA, ENCODE-proximal, NTNU.Curated, ReMap; PMID 18199550
- LNX2 (ligand of numb-protein X 2): ENCODE-proximal
- LRBA: ENCODE-proximal
- LRCH4: ENCODE-proximal
- LRRC8B: ENCODE-proximal
- LSR: ENCODE-distal, ENCODE-proximal
- LYPD3: ENCODE-distal
- MAD1L1: ENCODE-distal
- MAP3K5: ENCODE-proximal
- MAP7: ENCODE-proximal
- MAST3: ENCODE-distal
- MLPH: ENCODE-distal
- MMRN2: ENCODE-distal
- MPZL3 (myelin protein zero like 3): ENCODE-proximal
- MRS2 (magnesium transporter MRS2): ENCODE-proximal
- MS4A1: ENCODE-distal
- MTIF3: ENCODE-proximal
- MUC1 (mucin 1, cell surface associated): CollecTRI, DoRothEA, ExTRI, GEREDB, NTNU.Curated, TRRUST; PMID 12161443
- MYH14: ENCODE-distal
- MYL2: ENCODE-distal
- MYO1D: ENCODE-proximal
- NAPSA (napsin A aspartic peptidase): ENCODE-distal
- NCOA3: ENCODE-distal
- NFATC4: ENCODE-proximal
- NIBAN3: ENCODE-distal
- NIPAL3: ENCODE-proximal
- NKG7: ENCODE-distal
- NOTUM (notum, palmitoleoyl-protein carboxylesterase): ENCODE-distal
- NPNT: ENCODE-distal
- NUCLEOLIN (nucleolin multifunctional protein): ENCODE-distal
- OCLN: ENCODE-proximal
- OPTN: ENCODE-distal
- P2RY11: ENCODE-distal
- PARD6B: ENCODE-proximal
- PDE4DIP: ENCODE-proximal
- PDXDC1: ENCODE-proximal
- PICK1: ENCODE-proximal
- PIK3R5: ENCODE-proximal
- PIP4K2C: ENCODE-proximal
- PKP3: ARACNe-GTEx, CollecTRI, DoRothEA, ExTRI, NTNU.Curated, ORegAnno, ReMap, TRRUST; PMID 17391671
- PLA2G12A: ENCODE-proximal
- PLCG2: DoRothEA, ENCODE-distal, HOCOMOCO, ReMap
- PLEKHS1: ENCODE-distal
- PMF1: ENCODE-proximal
- POLR1D: ENCODE-proximal
- POU2F2: DoRothEA, ENCODE-distal, ReMap
- POU5F1: CollecTRI, DoRothEA, TRRUST; PMID 23049906
- PPP1R13B: ENCODE-distal
- PRKAR1A: ENCODE-proximal
- PROM2: ENCODE-distal
- PRR15L: ENCODE-distal
- PRRT3: ENCODE-proximal
- PSMB9 (proteasome 20S subunit beta 9): ENCODE-distal
- PSTPIP1: ENCODE-distal
- PTEN: ENCODE-proximal
- PTK2B: DoRothEA, ENCODE-proximal, HOCOMOCO, JASPAR, ReMap
- PTPN6: DoRothEA, ENCODE-proximal, HOCOMOCO, ReMap
- PTPRC: ENCODE-distal
- QTGAL (queuosine-tRNA galactosyltransferase): ENCODE-proximal
- RAB33B: ENCODE-proximal
- RABEP2: ENCODE-proximal
- RABGGTA: ENCODE-proximal
- RASAL3: ENCODE-distal
- RNASE7: ENCODE-distal
- RSPH1: ENCODE-distal
- RTEL1: ENCODE-distal
- RUNX3: ENCODE-distal
- SACK1H: ENCODE-proximal
- SBSN: ENCODE-distal
- SDR42E1: ENCODE-distal
- SEC23B: ENCODE-proximal
- SELPLG: ENCODE-distal
- SF3B6: ENCODE-proximal
- SGPP2: ENCODE-proximal
- SH2D3A: ENCODE-proximal
- SH3YL1: ENCODE-proximal
- SLC16A14: ENCODE-distal
- SLC25A51: ENCODE-proximal
- SLC2A5: ENCODE-distal
- SLC33A2: ENCODE-proximal
- SLC35D4: ENCODE-distal
- SLC39A5: ENCODE-distal
- SMAD4: DoRothEA, ORegAnno; PMID 21421563
- SNX8: DoRothEA, ENCODE-proximal, JASPAR, ReMap
- SP140: ENCODE-distal
- SPIB: ENCODE-distal
- SPIN1: ENCODE-proximal
- SPINT1: ARACNe-GTEx, DoRothEA, ENCODE-proximal, ReMap
- SPN: ENCODE-distal
- SPRR1B: CollecTRI, DoRothEA, DoRothEA-A, HTRI, HTRIdb, TRRUST; PMID 20042643
- SRCAP: ENCODE-distal
- ST3GAL1: DoRothEA, ENCODE-distal, ReMap
- ST6GALNAC2: ENCODE-distal
- STX18: ENCODE-proximal
- STX3: ENCODE-proximal
- SULT2A1: ENCODE-distal
- SYK: ENCODE-proximal
- TACC3: DoRothEA, ENCODE-proximal, ReMap
- TAF3: ENCODE-proximal
- TANC2: ENCODE-distal
- TASP1: ENCODE-proximal
- TDRD1: ENCODE-distal
- TMEM129: ENCODE-proximal
- TMEM141: ENCODE-proximal
- TMEM150C: ENCODE-distal
- TMEM80: ENCODE-proximal
- TNFRSF13C: ENCODE-distal
- TNFRSF6B: ENCODE-distal
- TNS4: ENCODE-distal
- TRAF3: ENCODE-distal
- TRIM37: ENCODE-distal
- TSGA10: ENCODE-proximal
- TSPO: ENCODE-distal
- TUBA4A: ENCODE-proximal
- TUBGCP5: ENCODE-proximal
- UNC45A: ENCODE-proximal
- UPK2 (uroplakin 2): ENCODE-distal
- VAV1: ENCODE-proximal
- WDR20: ENCODE-proximal
- WRAP73 (WD repeat containing, antisense to TP73): ENCODE-proximal
- WTAP (WT1 associated protein): ENCODE-proximal
- XG (Xg glycoprotein (Xg blood group)): ENCODE-distal
- XKR8 (XK related 8): ENCODE-proximal
- YIPF2: ENCODE-proximal
- ZBTB32: ENCODE-distal
- ZC3H12A: DoRothEA, ENCODE-proximal, ReMap
- ZCCHC7: ENCODE-distal
- ZFP36: DoRothEA, ENCODE-proximal, ReMap
- ZFP62: ENCODE-proximal
- ZMIZ2: ENCODE-proximal
- ZNF70: ENCODE-proximal
- ZNF750: ENCODE-distal
